Organism: Sphingopyxis alaskensis (strain DSM 13593 / LMG 18877 / RB2256) (Sphingomonas alaskensis)

Sub-pathway: S-adenosyl-L-methionine from L-methionine
Step 1 of 1: S-adenosylmethionine synthase, gene metK (Sala_3139), UniProt Q1GND0, EC 2.5.1.6
  L-methionine + ATP + H2O = S-adenosyl-L-methionine + phosphate + diphosphate [RHEA:21080]
  Cofactors: Mg(2+), K(+)
  Location: Cytoplasm
  Function: Catalyzes the formation of S-adenosylmethionine (AdoMet) from methionine and ATP. The overall synthetic reaction is composed of two sequential steps, AdoMet formation and the subsequent tripolyphosphate hydrolysis which occurs prior to release of AdoMet from the enzyme.
  Evidence for the pathway: by sequence model

Pathway: S-adenosyl-L-methionine biosynthesis (amino-acid biosynthesis) in Sphingopyxis alaskensis (strain DSM 13593 / LMG 18877 / RB2256) (Sphingomonas alaskensis).
